[thyroglobulin]-3-iodo-L-tyrosine (Thyroglobulin, TG, UniProt P01266)

Organism: Homo sapiens
Cofactors: Iodotyrosine

Function:
Precursor of the iodinated thyroid hormones thyroxine (T4) and triiodothyronine (T3).

Reactions it takes part in:
Iodide + Thyroglobulin with L-Tyrosine + Hydrogen peroxide => [thyroglobulin]-3-iodo-L-tyrosine + 2 Water; catalysed by Thyroid peroxidase
[thyroglobulin]-3-iodo-L-tyrosine + Iodide + Hydrogen peroxide => [thyroglobulin]-3,5-diiodo-L-tyrosine + 2 Water; catalysed by Thyroid peroxidase
Thyroglobulin with L-Tyrosine + Iodide + Hydrogen peroxide => [thyroglobulin]-3-iodo-L-tyrosine + Water; catalysed by Thyroid peroxidase